MNXR131231: 4-hydroxyacetophenone monooxygenase

Reaction: 4-methoxyacetophenone + H(+) + O2 + NADPH = 4-methoxyphenylacetic acid + NADP(+) + H2O
Mass and charge balanced.
Compounds:
- 4-methoxyacetophenone (MNXM117710; chebi:86567), C9H10O2, charge 0, SMILES COC1=CC=C(C(C)=O)C=C1
- H(+) (MNXM1; mnx:PROTON), H, charge 1, SMILES [H+]
- O2 (MNXM735438; chebi:15379), O2, charge 0, SMILES O=O
- NADPH (MNXM738702; chebi:57783), C21H26N7O17P3, charge -4, SMILES NC(=O)C1=CN([C@@H]2O[C@H](COP(=O)([O-])OP(=O)([O-])OC[C@H]3O[C@@H](N4C=NC5=C4N=CN=C5N)[C@H](OP(=O)([O-])[O-])[C@@H]3O)[C@@H](O)[C@H]2O)C=CC1
- 4-methoxyphenylacetic acid (MNXM37607; chebi:55501), C9H10O3, charge 0, SMILES COC1=CC=C(CC(=O)O)C=C1
- NADP(+) (MNXM5; chebi:58349), C21H25N7O17P3, charge -3, SMILES NC(=O)C1=CC=C[N+]([C@@H]2O[C@H](COP(=O)([O-])OP(=O)([O-])OC[C@H]3O[C@@H](N4C=NC5=C4N=CN=C5N)[C@H](OP(=O)([O-])[O-])[C@@H]3O)[C@@H](O)[C@H]2O)=C1
- H2O (WATER; mnx:WATER), H2O, charge 0, SMILES [H]O[H]
EC numbers: 1.14.13.84 (4-hydroxyacetophenone monooxygenase)

The same reaction in each source database:
- SABIO-RK 12327: H+ + NADPH + O2 + 4-Methoxyacetophenone = H2O + NADP+ + 4-Methoxyphenyl acetate
